Protein: spo14
Species: Schizosaccharomyces pombe
Database: Gene Ontology annotations (PomBase)
Regulator gene: SPBC3H7.01, GDP/GTP exchange factor Spo14

Targets (1):
- sar1 (SPBC31F10.06c), Arf family GTPase SAR1: target of guanyl-nucleotide exchange factor activity, author statement, PMID 16272747
